Dibenzothiophene Degradation degradation pathway (EAWAG Biocatalysis/Biodegradation Database)

This pathway was started by Gulin Oz and completed by Dong Jun Oh, University of Minnesota.
Dibenzothiophene (DBT) is representative of a group of sulfur-containing heterocyclic organic compounds. No organism has been shown to degrade DBT completely. Mormile and Atlas (1988) examined the degradation of 3-hydroxy-2-formylbenzothiophene and reported release of CO2 from the ring structure of DBT under aerobic conditions. This study suggests that a succession of microbial organisms is neccesary to degrade 3-hydroxy-2-formylbenzothiophene further.
The exact names of the enzymes in the pathway are not cited in the literature, only the DOX operon which encodes them in its 9 open reading frames (ABDEFGHIJ). The pathway is very similar to the one of naphthalene and the corresponding names have been used for the enzymes.
This pathway can be contrasted to the Dibenzothiophene Desulfurization Pathway, which retains the full fuel value of the compound while eliminating the sulfur.
Organisms known to start this pathway: Pseudomonas putida.

Reactions in order from the starting compound:
1. naphthalene 1,2-dioxygenase (EC 1.14.12.12): Dibenzothiophene + NADH + O2 + H+ => cis-1,2-Dihydroxy-1,2-dihydrodibenzothiophene + NAD+; rule bt0367: vic-unsubstituted Aromatic to vic-Dihydrodihydroxyaromatic; reference: Denome SA, Stanley DC, Olson ES, Young KD. J Bacteriol (1993) 175(21): 6890-901.
2. 1,2-dihydroxy-1,2-dihydronaphthalene dehydrogenase (EC 1.3.1.29): cis-1,2-Dihydroxy-1,2-dihydrodibenzothiophene + NAD+ => 1,2-Dihydroxydibenzothiophene + NADH + H+; rule bt0255: vic-Dihydrodihydroxyaromatic to vic-Dihydroxyaromatic; reference: Denome SA, Stanley DC, Olson ES, Young KD. J Bacteriol (1993) 175(21): 6890-901.
3. dihydroxydibenzothiophene dioxygenase (EC 1.13.11.-): 1,2-Dihydroxydibenzothiophene + O2 => cis-4-[2-(3-Hydroxy)-thionaphthenyl]-2-oxo-3-butenoate; rule bt0165: 1,2-Dihydroxydibenzothiophene derivative to extradiol ring cleavage; reference: Eaton RW. J Bacteriol (1994) 176(24): 7757-62.
4. 2-hydroxychromene-2-carboxylate isomerase (EC 5.99.1.4): cis-4-[2-(3-Hydroxy)-thionaphthenyl]-2-oxo-3-butenoate => trans-4-[2-(3-Hydroxy)-thionaphthenyl]-2-oxo-3-butenoate; reference: Denome SA, Stanley DC, Olson ES, Young KD. J Bacteriol (1993) 175(21): 6890-901.
5. trans-4-[2-(3-hydroxy)-thionaphthenyl]-2-oxo-3-butenoate hydratase-aldolase (EC 4.1.2.-): trans-4-[2-(3-Hydroxy)-thionaphthenyl]-2-oxo-3-butenoate + H2O => Pyruvate + 3-Hydroxy-2-formylbenzothiophene; rule bt0047: 2-Oxo-3-enoate-benzothionoid to Pyruvate + Benzothioaldehyde derivative; reference: Eaton RW. J Bacteriol (1994) 176(24): 7757-62.
6. no enzyme named: 3-Hydroxy-2-formylbenzothiophene => Carbon Dioxide; reference: Mormile MR, Atlas RM. Appl Environ Microbiol (1988) 54(12): 3183-4.

Text map:
              Dibenzothiophene
             Pseudomonas putida
                     |
                     |
                     | dibenzothiophene
                     | dioxygenase
                     |
                     |
                     v
           cis-1,2-Dihydroxy-1,2-
           dihydrodibenzothiophene
                     |
                     |
                     | dibenzothiophene dihydrodiol
                     | dehydrogenase
                     |
                     |
                     v
        1,2-Dihydroxydibenzothiophene
                     |
                     |
                     | 1,2-dihydroxydibenzothiophene
                     | dioxygenase
                     |
                     |
                     v
     cis-4-[2-(3-Hydroxy)-thionaphthenyl]-
             2-oxo-3-butenoate
                     |
                     |
                     | cis-4-[2-(3-hydroxy)-thionaphthenyl]-
                     | 2-oxo-3-butenoate isomerase
                     |
                     |
                     v
     trans-4-[2-(3-Hydroxy)-thionaphthenyl]-
             2-oxo-3-butenoate
                     |
                     |
                     | trans-4-[2-(3-hydroxy)-thionaphthenyl]-
                     | 2-oxo-3-butenoate hydratase-aldolase
                     |
                     |
                     v
3-Hydroxy-2-formylbenzothiophene + Pyruvate
          |                           |
          | A                         |
          v                           |
          |                           |
          v                           v
   Carbon dioxide               Intermediary
                                 Metabolism
                                   (KEGG)